probable transcriptional regulator (PA2312)

Organism: Pseudomonas aeruginosa PAO1
Location: Cytoplasmic
Specific function: sequence-specific DNA binding, DNA binding

Gene Ontology:
Function: sequence-specific DNA binding; DNA binding